Reaction: D-mannitol + 2 Ferricytochrome c = D-fructose + 2 H(+) + 2 Ferrocytochrome c
Mass and charge balanced.
Compounds:
- D-mannitol (MNXM1104590; chebi:16899), C6H14O6, charge 0, SMILES OC[C@@H](O)[C@@H](O)[C@H](O)[C@H](O)CO
- Ferricytochrome c (MNXM731952; keggC:C00125), C42H44FeN8O8S2*4, charge 1, SMILES [*]NC(=O)[C@H](CSC(C)C1=C(C)/C2=C/C3=C(C(C)SC[C@H](NC([*])=O)C(=O)N[*])C(C)=C4/C=C5\N=C(/C=C6C(/CCC(=O)O)=C(C)/C(=C/C1=N2)N/6[Fe+]N43)C(CCC(=O)O)=C5C)NC([*])=O
- D-fructose (MNXM1363862; chebi:37721), C6H12O6, charge 0, SMILES OC[C@H]1OC(O)(CO)[C@@H](O)[C@@H]1O
- H(+) (MNXM1; mnx:PROTON), H, charge 1, SMILES [H+]
- Ferrocytochrome c (MNXM731957; keggC:C00126), C42H44FeN8O8S2*4, charge 0, SMILES [*]NC(=O)[C@H](CSC(C)C1=C(C)/C2=C/C3=C(C(C)SC[C@H](NC([*])=O)C(=O)N[*])C(C)=C4/C=C5\N=C(/C=C6C(/CCC(=O)O)=C(C)/C(=C/C1=N2)N/6[Fe]N43)C(CCC(=O)O)=C5C)NC([*])=O

The same reaction in each source database:
- KEGG: Mannitol + 2 Ferricytochrome c <=> D-Fructose + 2 Ferrocytochrome c + 2 H+

Names: D-mannitol:ferricytochrome-c 2-oxidoreductase; mannitol dehydrogenase (cytochrome)
EC numbers: 1.1.2.2 (mannitol dehydrogenase (cytochrome))
Source identifiers: KEGG R00865
MetaNetX MNXR152284
